MNXR158044: 3-hydroxacyl-CoA dehydrogenase (14:3 3-hydroxy-(7Z,10Z,13Z))

Reaction: 3-hydroxy-(7Z,10Z,13Z)-tetradecatrienoyl-CoA (MNXM1091840) + NAD(+) (MNXM8) = 3-oxo-(7Z,10Z,13Z)-tetradecatrienoyl-CoA (MNXM1091914) + NADH (MNXM10)
Not balanced or not checked.
Compounds:
- 3-hydroxy-(7Z,10Z,13Z)-tetradecatrienoyl-CoA (MNXM1091840; biggM:3htd71013coa)
- NAD(+) (MNXM8; chebi:57540), C21H26N7O14P2, charge -1, SMILES NC(=O)C1=CC=C[N+]([C@@H]2O[C@H](COP(=O)([O-])OP(=O)([O-])OC[C@H]3O[C@@H](N4C=NC5=C4N=CN=C5N)[C@H](O)[C@@H]3O)[C@@H](O)[C@H]2O)=C1
- 3-oxo-(7Z,10Z,13Z)-tetradecatrienoyl-CoA (MNXM1091914; biggM:3otd71013coa)
- NADH (MNXM10; chebi:57945), C21H27N7O14P2, charge -2, SMILES NC(=O)C1=CN([C@@H]2O[C@H](COP(=O)([O-])OP(=O)([O-])OC[C@H]3O[C@@H](N4C=NC5=C4N=CN=C5N)[C@H](O)[C@@H]3O)[C@@H](O)[C@H]2O)C=CC1

The same reaction in each source database:
- BiGG HADH143_3H7Z10Z13Z_m (3-hydroxacyl-CoA dehydrogenase (14:3 3-hydroxy-(7Z,10Z,13Z))): H+ + Nicotinamide adenine dinucleotide - reduced + 3-oxo-(7Z,10Z,13Z)-tetradecatrienoyl-CoA = Nicotinamide adenine dinucleotide + 3-hydroxy-(7Z,10Z,13Z)-tetradecatrienoyl-CoA
